methylparaoxon
Homo sapiens, Comparative Toxicogenomics Database, MeSH C008480

Methylparaoxon results in increased expression of mRNA:
- CDKN1A, GADD45A, MDM2, TP53 (PMID 18418871)
- AKR1C1, AKR1C2, CYP1A1 (PMID 19800895)

Methylparaoxon results in decreased activity of protein:
- ACHE (PMID 17265452)

Methylparaoxon binds to protein:
- ALB (PMID 15525694)

Methylparaoxon affects the activity of protein:
- BCHE (PMID 19428953)

Methylparaoxon results in decreased expression of protein:
- MKI67 (PMID 18418871)

Methylparaoxon metabolite affects the activity of protein:
- TP53 (PMID 35435491)

Interactions in context:
- 4-(aminocarbonyl)-1-(3-(4-((E)-(hydroxyimino)methyl)pyridinium-1-yl)propyl)pyridinium dibromide inhibits the reaction [methylparaoxon results in decreased activity of ACHE protein] (PMID 17265452)
- asoxime chloride inhibits the reaction [methylparaoxon results in decreased activity of ACHE protein] (PMID 22982773)
- K-48 compound inhibits the reaction [methylparaoxon results in decreased activity of ACHE protein] (PMID 17265452)
- N,N'-monomethylenebis(pyridiniumaldoxime) inhibits the reaction [methylparaoxon results in decreased activity of ACHE protein] (PMID 17265452)
- Obidoxime Chloride inhibits the reaction [methylparaoxon results in decreased activity of ACHE protein] (PMID 22982773)
- pralidoxime inhibits the reaction [methylparaoxon results in decreased activity of ACHE protein] (PMID 17265452)
- AKR1C1 protein affects the susceptibility to [Benzo(a)pyrene co-treated with methylparaoxon] (PMID 19800895)
- AKR1C2 protein affects the susceptibility to [Benzo(a)pyrene co-treated with methylparaoxon] (PMID 19800895)
- methylparaoxon inhibits the reaction [Benzo(a)pyrene results in increased expression of CYP1A1 mRNA] (PMID 19800895)
- [Calcium results in increased activity of PON1 protein] which results in decreased susceptibility to methylparaoxon (PMID 27132127)
- [Egtazic Acid results in decreased activity of PON1 protein] which results in increased susceptibility to methylparaoxon (PMID 27132127)
